MNXR184091: reaction in the MetaNetX namespace

Reaction: Reduced-Flavoproteins (MNXM728243) + 2 [corrinoid adenosyltranferase]-cob(II)inamide (MNXM743830) = Oxidized-Flavoproteins (MNXM729102) + 2 [corrinoid adenosyltranferase]-cob(I)inamide (MNXM743831)
Not balanced or not checked.
Compounds:
- Reduced-Flavoproteins (MNXM728243; seedM:cpd28070), C12H11N4O2*, charge 0, SMILES [*]N1C2=CC(C)=C(C)C=C2NC2C(=O)NC(=O)N=C21
- [corrinoid adenosyltranferase]-cob(II)inamide (MNXM743830; metacycM:CPD-20906), C48H72CoN11O8*, charge 1, SMILES [*].CC1=C2N3[C@H]([C@H](CC(N)=O)[C@@]2(C)CCC(=O)NC[C@@H](C)O)[C@]2(C)[N+]4=C(C(C)=C5[N+]6=C(C=C7[N+](=C1[C@@H](CCC(N)=O)C7(C)C)[Co-2]364)[C@@H](CCC(N)=O)[C@]5(C)CC(N)=O)[C@@H](CCC(N)=O)[C@]2(C)CC(N)=O
- Oxidized-Flavoproteins (MNXM729102; seedM:cpd27744), C12H9N4O2*, charge 0, SMILES [*]N1C2=CC(C)=C(C)C=C2N=C2C(=O)NC(=O)N=C21
- [corrinoid adenosyltranferase]-cob(I)inamide (MNXM743831; metacycM:CPD-20907), C48H72CoN11O8*, charge 0, SMILES [*].CC1=C2N3[C@H]([C@H](CC(N)=O)[C@@]2(C)CCC(=O)NC[C@@H](C)O)[C@]2(C)[N+]4=C(C(C)=C5[N+]6=C(C=C7[N+](=C1[C@@H](CCC(N)=O)C7(C)C)[Co-3]364)[C@@H](CCC(N)=O)[C@]5(C)CC(N)=O)[C@@H](CCC(N)=O)[C@]2(C)CC(N)=O

The same reaction in each source database:
- ModelSEED rxn41511: Reduced-Flavoproteins + 2 [corrinoid adenosyltranferase]-cob(II)inamide = 3 H+ + Oxidized-Flavoproteins + 2 [corrinoid adenosyltranferase]-cob(I)inamide
